Data on one enzyme class from the literature (BRENDA) (part 6 of 9)
Reaction: a 3beta-hydroxy-DELTA5-steroid + NAD+ = a 3-oxo-DELTA5-steroid + NADH + H+

Function:
- drug target (16-cyano-17-keto-trilostane is a selective inhibitor of 3beta-hydroxysteroid dehydrogenase type 1. Selective inhibition of beta-HSD1 may prevent spontaneous premature birth. Inhibition of 3beta-HSD1 decreases placental estradiol production that promotes labor. The 3beta-HSD1 inhibitor may be administered with 17alpha-hydroxyprogesterone caproate); Homo sapiens [Pham 2017]
- metabolism (HSD3B1 is a unique enzyme for progesterone synthesis and is also involved in the estrogen production in human placenta); Homo sapiens [Zhu 2019]
- metabolism (isoform 3bHSD2 interacts with the mitochondrial translocase, Tim50, to regulate progesterone and androstenedione formation); Sus scrofa, Homo sapiens [Chen 2015, Ando 2016]
- metabolism (isoform 3betaHSD2 interacts with the mitochondrial translocase, Tim50, to regulate progesterone and androstenedione formation); Homo sapiens [Thomas 2015]
- metabolism (isoform HSD3B1 is involved in aldosterone production in aldosterone-producing adenoma); Homo sapiens [Konosu-Fukaya 2015]
- metabolism (key enzyme involved in the conversion processes from dehydrotomatidine to tomatidine. The enzyme is involved in alpha-tomatine biosynthesis. alpha-Tomatine and dehydrotomatine are major steroidal glycoalkaloids that accumulate in the mature green fruits, leaves and flowers of tomato (Solanum lycopersicum), and function as defensive compounds against bacteria, fungi, insects and animals); Solanum lycopersicum [Lee 2019]
- metabolism (the content of steroidogenic acute regulatory protein StAR, CYP11A1 and HSD3B1 mRNAs and the secretion of progesterone and androstenedione is modulated by adiponectin in endometrial and myometrial tissue explants during early pregnancy and the oestrous cycle. adiponectin affects basal and insulin-stimulated expression of key steroidogenic genes and production of steroid hormones by the porcine uterus during maternal recognition of pregnancy and implantation); Sus scrofa [Smolinska 2016]
- metabolism (the enzyme catalyzes an essential step in the biosynthesis of steroid such as progesterone, estrogens and androgens in steroidogenic tissues. It is probably an important enzyme involved in the biosynthesis of bufadienolides); Bufo gargarizans [Xu 2018]
- metabolism (the enzyme is responsible for intermediate steroidogenic reaction for the synthesis of androgens, estrogens, progestins, glucocorticoids, and mineralocorticoids in the adrenal cortex, gonads, placenta, and a variety of peripheral target tissues); Homo sapiens [Zhang 2019]
- physiological function (isoform 3betaHSD2 associates with the inner mitochondrial membrane but does not integrate into the membrane. 3betaHSD2 forms a transient association with the translocases Tim50 and Tom22 and with Tim23. This association occurs primarily through the interaction of Tim50 with the N-terminus of 3betaHSD2 and contributes to enzymatic activity. Tim50 knockdown inhibits catalysis of dehydroepiandrostenedione to androstenedione and pregnenolone to progesterone. Although Tim50 knockdown decreases 3betaHSD2 expression, restoration of expression via proteasome and protease inhibition does not rescue activity); Sus scrofa [Pawlak 2011]

Expression:
- HSDB1 transcript abundance in the endometrium and myometrium remain at the same level during the examined days of pregnancy; Sus scrofa [Wojciechowicz 2013]
- significant seasonal and sexual dimorphic changes in the levels of transcript abundance in the whole brain and its regions; Heteropneustes fossilis [Mishra 2017]
- down-regulated (GATA3 negatively regulates the expression of HSD3B1); Homo sapiens [Zhu 2019]
- down-regulated (after luteolysis both endometrial and myometrial HSD3B1 expression wane); Sus scrofa [Wojciechowicz 2013]
- the mRNA level of the enzyme is higher in tumor tissue compared with those of the normal tissue (up-regulated); Homo sapiens [Yang 2016]
- up-regulated (HSD3B mRNA levels in oocytes producing euploid embryos are significantly lower than other oocyte outcomes); Homo sapiens [Kordus 2019]
- up-regulated (expression is regulated by GATA2 and TEF-5 transcription factors. GATA2 is the positively regulatory transcription factor); Homo sapiens [Zhu 2019]
- up-regulated (independent of castration method, all castrated pigs show greater mRNA and protein expression of 3beta-HSD and lower levels of all steroids in plasma compared with entire males. There is a strong correlation between mRNA and protein expression of 3beta-HSD and steroid levels); Sus scrofa [Rasmussen 2012]
- up-regulated (isoform HSD3B1 is expressed specifically within the adrenal zona glomerulosa. Angiotensin II triggers expression of HSD3B1but not that of isoform HSD3B2 in adrenocortical H295R cells. The induction of HSD3B1 involves de novo protein synthesis of the nuclear orphan receptors NGFIB and NURR1); Homo sapiens [Ota 2014]

Localisation:
- cytoplasm; Rattus norvegicus [Ryzhavskii 2013]
- cytosol; Sus scrofa [Nakajin 1994]
- intracellular; Mycobacterium tuberculosis [Yang 2007]
- membrane (in amnion epithelium, chorion trophoblast and invasive trophoblast immunoreactive 3betaHSD is found from first to third trimester and term); Homo sapiens [Riley 1992]
- microsome; Ovis aries, Bos taurus, Homo sapiens, Gallus gallus, Rattus norvegicus, Comamonas testosteroni, Rhinella arenarum, Sus scrofa, Mus musculus [Ford 1974, Hiwatashi 1985, Thomas 1992, Rabe 1982, Armstrong 1982, Vincent 1978, Cheatum 1966, Ishii-Ohba 1986, Spona 1983, Pozzi 2000, Huang 2000, Wong 1999, Furster 1996, Hebert 1992, Perry 1991, Nash 1994, McVey 2003, Nicolau-Solano 2006, Hu 2009]
- mitochondrial inner membrane; Homo sapiens [Rajapaksha 2011, Prasad 2012]
- mitochondrion; Homo sapiens, Bos taurus [Huang 2000, Cherradi 1994, Perry 1991, Nash 1994, Thomas 2015, Zhang 2019, Zhu 2019]
- mitochondrion (inner mitochondrial membrane); Rattus norvegicus [Perry 1991]
- mitochondrion (isoform 3betaHSD2 associates with the inner mitochondrial membrane or outer mitochondrial membrane translocases facing the intermembrane space. Tthis interaction promotes the conformational change needed for full activity. 3betaHSD2 associates with the inner mitochondrial membrane but does not integrate into the membrane. 3betaHSD2 forms a transient association with the translocases Tim50 and Tom22 and with Tim23. This association occurs primarily through the interaction of Tim50 with the N-terminus of 3betaHSD2 and contributes to enzymatic activity. Tim50 knockdown inhibits catalysis of dehydroepiandrostenedione to androstenedione and pregnenolone to progesterone. Although Tim50 knockdown decreases 3betaHSD2 expression, restoration of expression via proteasome and protease inhibition does not rescue activity); Sus scrofa [Pawlak 2011]
- smooth endoplasmic reticulum (membrane-bound); Homo sapiens [Zhang 2019]
- smooth endoplasmic reticulum (membrane-bound enzyme); Homo sapiens [Zhu 2019]

Source tissue:
- developmental expression, overview; Canis lupus familiaris [Kowalewski 2006]
- relationship between the expression of hepatic but not testicular enzyme with androstenone deposition in pig adipose tissue; Sus scrofa [Nicolau-Solano 2006]
- adenoma cell; Homo sapiens [Konosu-Fukaya 2015]
- adipose tissue; Rattus norvegicus, Sus scrofa [Labrie 1992, Nicolau-Solano 2006]
- adrenal adenoma cell; Homo sapiens [Yang 2016]
- adrenal cortex; Homo sapiens [Nakamura 2005]
- adrenal cortex (isozyme type 2); Homo sapiens [Thomas 2002b]
- adrenal gland; Bos taurus, Rattus norvegicus, Homo sapiens, Cricetinae, Cavia porcellus, Sus scrofa [Hiwatashi 1985, Vincent 1978, Cheatum 1966, Koritz 1964, Ishii-Ohba 1987, Suzuki 2000, Cherradi 1994, Labrie 1992, Rogerson 1995, Thomas 2002a, Martin 2005, Durocher 2005, Pawlak 2011, Yang 2016, Konosu-Fukaya 2015]
- adrenal gland (3beta-HSD II); Homo sapiens [Thomas 1999, Labrie 1992]
- adrenal gland (3beta-HSD21 is selectively expressed in adrenal glands and ovaries); Homo sapiens [Pham 2017]
- adrenal gland (HSD3B2 and CYB5A are immonolocalized in normal human adrenal glands. Their co-expression is demonstrated in the cortical cells located at the border between the zona fasciculata and zona reticularis in normal human adrenal); Homo sapiens [Nakamura 2011]
- adrenal gland (isoform 3beta-hydroxysteroid dehydrogenase type 2); Homo sapiens [Thomas 2008]
- adrenal gland (isoform Hsd3b6 immunoreactivities within the adrenal gland are essentially confined to the zona glomerulosa cells, where aldosterone is produced. No immunopositive cells are observed in the zona fasciculata); Mus musculus [Yamamura 2014]
- adrenal gland (isozyme 3beta-HSD2); Homo sapiens [Thomas 2005]
- adrenal gland (selectively expressed in adrenal glands and ovaries); Homo sapiens [Pham 2017]
- adrenal gland 3betaHSD I; Mus musculus [Clarke 1993]
- adrenocortical carcinoma cell; Homo sapiens [Louw-du Toit 2016]
- aorta (abdominal, expression level determination, especially in female aorta with mild atherosclerotic changes); Homo sapiens [Nakamura 2005]
- brain; Rattus norvegicus, Heteropneustes fossilis [Ryzhavskii 2013, Mishra 2017]
- brain (significant seasonal and sexual dimorphic changes in the levels of transcript abundance in the whole brain and its regions. In whole brain, level is the highest in post-spawning phase and lowest in spawning phase in males. In females, there is a progressive increase through resting phase to pre-spawning phase, a decline in the spawning phase and increase in the post-spawning phase); Heteropneustes fossilis [Mishra 2017]
- brain (twenty-four hours after bilateral contusion of the medial prefrontal cortex, similar levels of 3beta-hydroxysteroid dehydrogenase mRNA expression are observed in males and pseudopregnant females in the non-injured group, with a significant decrease in the 3beta-hydroxysteroid dehydrogenase mRNA expression in the contusion site within the frontal cortex in both males and pseudopregnant females. In all other regions analyzed, 3beta-hydroxysteroid dehydrogenase mRNA expression is not affected by traumatic brain injury and there is no difference between males and pseudopregnant females); Rattus norvegicus [Meffre 2007]
- breast cancer cell; Homo sapiens [Thomas 2004b, Pham 2017]
- breast cancer cell (3beta-hydroxysteroid dehydrogenase type 1); Homo sapiens [Thomas 2008]
- breast cancer cell (isozyme 3beta-HSD1); Homo sapiens [Thomas 2005]
- cell suspension culture (cardenolide-free cell suspension culture); Digitalis lanata [Ernst 2010]
- cerebellum; Heteropneustes fossilis [Mishra 2017]
- corpus luteum (at early and mid pregnancy up to 71 days, 3beta-hydroxysteroid dehydrogenase protein is observed in large luteal cells, while on day 71, the enzyme is present exclusively in small luteal cells. Enzyme mRNA is detected in all investigated samples isolated at different stages of pregnancy); Sus scrofa [Knapczyk 2007]
- corpus luteum (enzyme expression during diestrus, overview); Canis lupus familiaris [Kowalewski 2006]
- corpus luteum (primary culture); Homo sapiens [Lacey 2005]
- corpus luteum (weak expression of 3beta-hydroxysteroid dehydrogenase in newly formed corpora lutea, which gradually increases followed by decrease on day 20. In vascularised apical region of young corpora lutea, luteal cells with more intensive immunostaining predominate. Distribution of 3beta-hydroxysteroid dehydrogenase and androgen receptor differ within various generations of corpora lutea); Rattus norvegicus [Szoltys 2007]
- cysticercus (subtegumentary areas of the neck and immature proglottids); Taenia crassiceps, Taenia solium [Fernandez Presas 2008]
- embryo (3betaHSD VI); Mus musculus [Abbaszade 1997]
- ependymocyte; Rattus norvegicus [Ryzhavskii 2013]
- flower (high expression); Solanum lycopersicum [Lee 2019]
- fruit (high expression); Solanum lycopersicum [Lee 2019]
- gonad; Homo sapiens, Cavia porcellus [Thomas 2002a, Thomas 2004b, Martin 2005, Durocher 2005]
- gonad (isoform 3beta-hydroxysteroid dehydrogenase type 2); Homo sapiens [Thomas 2008]
- gonad (isozyme 3beta-HSD2); Homo sapiens [Thomas 2005]
- granulosa cell; Homo sapiens [Kordus 2019]
- granulosa cell (preovulatory follicular); Gallus gallus [Armstrong 1982]
- H-295R cell; Homo sapiens [Louw-du Toit 2016]
- H295R cell (adrenal cell line); Homo sapiens [Martin 2005]
- Hep-G2 cell (induction by peroxisome-proliferator-activated receptor alpha ligands); Homo sapiens [Matsunaga 2008]
- hepatocyte; Sus scrofa [Chen 2015]
- hypothalamus (in females, the level is the highest in the hypothalamus); Heteropneustes fossilis [Mishra 2017]
- hypothalamus (in males, the highest transcript level is in telencephalon and hypothalamus); Heteropneustes fossilis [Mishra 2017]
- kidney; Cricetinae [Rogerson 1995]
- kidney 3betaHSD II and III; Mus musculus [Clarke 1993]
- leaf; Digitalis lanata [Finsterbusch 1999, Herl 2007]
- leaf (cardenolide-accumulating leaf); Digitalis lanata [Ernst 2010]
- leaf (high expression); Solanum lycopersicum [Lee 2019]
- Leydig cell; Homo sapiens, Mus musculus, Rattus norvegicus [Martin 2005, Lysiak 2009, Parthasarathy 2008, Yamamura 2014]
- liver; Sus scrofa, Rattus norvegicus [Furster 1996, Nicolau-Solano 2006, Malouitre 2006]
- liver (expression of 3beta-hydroxysteroid dehydrogenase (3betaHSD) in ear-side gland is nearly 20times higher than that in liver); Bufo gargarizans [Xu 2018]
- liver (expression of hepatic but not testicular 3beta-hydroxysteroid dehydrogenase shows a negative relationship with the level of backfat androsterone and is accompanied by a reduced rate of the hepatic androsterone clearance. Low expression of enzyme protein in the liver of high androsterone pigs is accompanied by a reduced level of enzyme mRNA); Sus scrofa [Nicolau-Solano 2007]
- liver (male); Cricetinae [Rogerson 1995]
- liver 3betaHSD II and III; Mus musculus [Clarke 1993]
- LNCaP cell; Homo sapiens [Ando 2016]
- mammary gland; Homo sapiens [Thomas 2002a, Pham 2017, Zhu 2019]
- mammary gland (3beta-hydroxysteroid dehydrogenase type 1); Homo sapiens [Thomas 2008]
- MCF-7 cell; Homo sapiens [Thomas 2009]
- medulla oblongata (in the preparatory phase, the highest transcript level is seen in medulla oblongata in pituitary in males); Heteropneustes fossilis [Mishra 2017]
- myometrium (HSDB1 transcript abundance in the endometrium and myometrium remain at the same level during the examined days of pregnancy. After luteolysis both endometrial and myometrial HSD3B1 expression wane); Sus scrofa [Wojciechowicz 2013]
- NCI-H295R cell; Homo sapiens [Ota 2014]
- olfactory bulb (in females, the highest transcript level is in olfactory bulb); Heteropneustes fossilis [Mishra 2017]
- olfactory bulb (in females, the level is the lowest in olfactory bulb and pituitary); Heteropneustes fossilis [Mishra 2017]
- oocyte (HSD3B mRNA levels in oocytes producing euploid embryos are significantly lower than other oocyte outcomes); Homo sapiens [Kordus 2019]
- ovarian cumulus cell; Homo sapiens [Kordus 2019]
- ovarian follicle; Sus scrofa [Knapczyk 2007]
- ovary; Bos taurus, Rattus norvegicus, Oncorhynchus mykiss, Cavia porcellus, Homo sapiens [Cheatum 1966, Labrie 1992, Sakai 1994, Durocher 2005, Pham 2017]
- ovary (3beta-HSD II); Homo sapiens [Thomas 1999, Labrie 1992]
- ovary (3beta-HSD21 is selectively expressed in adrenal glands and ovaries); Homo sapiens [Pham 2017]
- ovary 3betaHSD I; Mus musculus [Clarke 1993]
- parotid gland (expression of 3beta-hydroxysteroid dehydrogenase (3betaHSD) in ear-side gland is nearly 20times higher than that in liver); Bufo gargarizans [Xu 2018]
- pituitary (in the preparatory phase, the lowest transcript level is seen in pituitary in males. In females, the level is the lowest in olfactory bulb and pituitary); Heteropneustes fossilis [Mishra 2017]
- pituitary gland (in females and males, the lowest transcript level is in pituitary); Heteropneustes fossilis [Mishra 2017]
- placenta; Homo sapiens [Thomas 1992, Rabe 1982, Suzuki 2000, Thomas 2002a, Thomas 2004a, Thomas 2004b, Pham 2017]
- placenta (3beta-HSD I); Homo sapiens [Thomas 2001, Thomas 1999, Labrie 1992, Nash 1994]
- placenta (3beta-hydroxysteroid dehydrogenase type 1); Homo sapiens [Thomas 2008]
- placenta (3betaHSD VI); Mus musculus [Abbaszade 1997]
- placenta (Hsd3b6 is specifically found in the giant trophoblast cells surrounding the embryonic cavity); Mus musculus [Yamamura 2014]
- placenta (in syncytiotrophoblast, cytotrophoblast and intermediate trophoblast immunoreactive 3betaHSD is found from first to third trimester and term); Homo sapiens [Riley 1992]
- placenta (intermediate trophoblast and syncytiotrophoblasts); Homo sapiens [Zhu 2019]

Enzyme: EC 1.1.1.145: 3beta-hydroxy-DELTA5-steroid dehydrogenase.

References:
[Ford 1974] Ford, H.C.; Engel, L.L. Purification and properties of the DELTA5-3-beta-hydroxysteroid dehydrogenase-isomerase system of sheep adrenal cortical microsomes (1974), J. Biol. Chem., 249, 1363-1368.
[Hiwatashi 1985] Hiwatashi, A.; Hamamoto, I.; Ichikawa, Y. Purification and kinetic properties of 3beta-hydroxysteroid dehydrogenase from bovine adrenocortical microsomes (1985), J. Biochem., 98, 1519-1526.
[Thomas 1992] Thomas, J.L.; Strickler, R.C.; Myers, R.P.; Covey, D.F Affinity labeling of human placental 3beta-hydroxy-DELTA5-steroid dehydrogenase and steroid delta-isomerase: evidence for bifunctional catalysis by a different conformation of the same protein for each enzyme activity (1992), Biochemistry, 31, 5522-5527.
[Rabe 1982] Rabe, T.; Brandstetter, K.; Kellermann, J.; Runnebaum, B. Partial characterization of placental 3beta-hydroxysteroid dehydrogenase (EC 1.1.1.145), delta 4-5isomerase (EC 5.3.3.1) in human term placental mitochondria (1982), J. Steroid Biochem., 17, 427-433.
[Armstrong 1982] Armstrong, D.G. Properties of 5-ene-3beta-hydroxysteroid dehydrogenase in granulosa tissue from the domestic fowl (Gallus domesticus) (1982), J. Steroid Biochem., 17, 225-230.
[Vincent 1978] Vincent, M.; Gallay, J.; de Paillerets, C.; Alfsen, A.; Biellmann, J.F. Role of thiol group(s) in the enzymatic activity of the membrane-bound delta5-3beta-hydroxysteroid dehydrogenase from bovine adrenal cortex microsomes (1978), Biochim. Biophys. Acta, 525, 1-8.
[Cheatum 1966] Cheatum, S.G.; Warren, J.C. Purification and properties of 3-beta-hydroxysteroid dehydrogenase and delta-5-3-ketosteroid isomerase from bovine corpora lutea (1966), Biochim. Biophys. Acta, 122, 1-13.
[Koritz 1964] Koritz, S.B. The conversion of pregnenolone to progesterone by small particles from rat adrenal (1964), Biochemistry, 3, 1098-1102.
[Ishii-Ohba 1987] Ishii-Ohba, H.; Inano, H.; Bunichi, T. Testicular and adrenal 3beta-hydroxy-5-ene-steroid dehydrogenase and 5-ene-4-ene isomerase (1987), J. Steroid Biochem., 27, 775-779.
[Ishii-Ohba 1986] Ishii-Ohba, H.; Inano, H.; Tamaoki, B. Purification and properties of testicular 3beta-hydroxy-5-ene-steroid dehydrogenase and 5-ene-4-ene isomerase (1986), J. Steroid Biochem., 25, 555-560.
[Spona 1983] Spona, J. Differences in inhibition by various steroids of rat testis and Pseudomonas testosteroni DELTA5-3beta-hydroxysteroid dehydrogenase (1983), Endocrinol. Exp., 17, 107-118.
[Pozzi 2000] Pozzi, A.G.; Canosa, L.F.; Calvo, J.C.; Ceballos, N.R. Kinetic properties of microsomal 3beta hydroxysteroid dehydrogenase-isomerase from the testis of Bufo arenarum H (2000), J. Steroid Biochem. Mol. Biol., 73, 257-264.
[Clarke 1993] Clarke, T.R.; Bain, P.A.; Sha, L.; Payne, A.H. Enzyme characteristics of two distinct forms of mouse 3beta-hydroxysteroid dehydrogenase/DELTA5-DELTA4-isomerase complementary deoxyribonucleic acids expressed in COS-1 cells (1993), Endocrinology, 132, 1971-1976.
[Abbaszade 1997] Abbaszade, I.G.; Arensburg, J.; Park, C.H.; Kasa-Vubu, J.Z.; Orly, J.; Payne, A.H. Isolation of a new mouse 3beta-hydroxysteroid dehydrogenase isoform, 3beta-HSD VI, expressed during early pregnancy (1997), Endocrinology, 138, 1392-1399.
[Huang 2000] Huang, Y.W.; Lu, M.L.; Qi, H.; Lin, S.X. Membrane-bound human 3beta-hydroxysteroid dehydrogenase: overexpression with his-tag using a baculvirus system and single-step purification (2000), Protein Expr. Purif., 18, 169-174.
[Thomas 2001] Thomas, J.L.; Mason, J.I.; Blanco, G.; Veisaga, M.L. The engineered, cytosolic form of human type I 3beta-hydroxysteroid dehydrogenase/isomerase: purification, characterization and crystallization (2001), J. Mol. Endocrinol., 27, 77-83.
[Thomas 1999] Thomas, J.L.; Evans, B.W.; Blanco, G.; Mason, J.I.; Strickler, R.C. Creation of a fully active, cytosolic form of human type I 3beta-hydroxysteroid dehydrogenase/isomerase by the deletion of a membrane-spanning domain (1999), J. Mol. Endocrinol., 23, 231-239.
[Riley 1992] Riley, S.C.; Dupont, E.; Walton, J.C.; Luu-The, V.; Labrie, F.; Pelletier, G.; Challis, J.R. Immunohistochemical localization of 3beta-hydroxy-5-ene-steroid dehydrogenase/DELTA5-DELTA4 isomerase in human placenta and fetal membranes throughout gestation (1992), J. Clin. Endocrinol., 75, 956-961.
[Suzuki 2000] Suzuki, T.; Sasana, H.; Andersson, S.; Mason, J.I. 3beta-Hydroxysteroid dehydrogenase/DELTA5---4-isomerase activity associated with the human 17beta-hydroxysteroid dehydrogenase type 2 isoform (2000), J. Clin. Endocrinol., 85, 3669-3672.
[Wong 1999] Wong, C.K.; Keung, W.M. Bovine adrenal 3beta-hydroxysteroid dehydrogenase (E.C. 1.1.1.145)/5-ene-4-ene isomerase (E.C. 5.3.3.1): characterization and its inhibition by isoflavones (1999), J. Steroid Biochem. Mol. Biol., 71, 191-202.
[Cherradi 1994] Cherradi, N.; Defaye, G.; Chambaz, E.M. Characterization of the 3beta-hydroxysteroid dehydrogenase activity associated with bovine adrenocortical mitochondria (1994), Endocrinology, 134, 1358-1364.
[Furster 1996] Furster, C.; Zhang, J.; Toll, A. Purification of a 3beta-hydroxy-D5-C27-steroid dehydrogenase from pig liver microsomes active in major and alternative pathways of bile acid biosynthesis (1996), J. Biol. Chem., 271, 20903-20907.
[Hebert 1992] Hebert, P.; Cooke, G.M. Kinetic evidence for separate 3beta-hydroxysteroid dehydrogenase-isomerases in androgen and 16-androstene biosynthetic pathways in the pig testis (1992), J. Steroid Biochem. Mol. Biol., 42, 901-910.
[Nakajin 1994] Nakajin, S.; Ishii, A.; Shinoda, M. Purification and characterization of 5alpha-dihydrotestosterone 3beta-hydroxysteroid dehydrogenase from mature pig testicular cytosol (1994), Biol. Pharm. Bull., 17, 1155-1160.
[Labrie 1992] Labrie, F.; Simard, J.; Luu-The, V.; Pelletier, G.; Belanger, A.; Lachance, Y.; Zhao, H.F.; Labrie, C.; Breton, N.; de Launoit, Y.; et al. Structure and tissue-specific expression of 3beta-hydroxysteroid dehydrogenase/5-ene-4-ene isomerase genes in human and rat classical and peripheral steroidogenic tissues (1992), J. Steroid Biochem. Mol. Biol., 41, 421-435.
[Sakai 1994] Sakai, N.; Tanaka, M.; Takahashi, M.; Fukada, S.; Mason, J.I.; Nagahama, Y. Ovarian 3beta-hydroxysteroid dehydrogenase/DELTA5-4-isomerase of rainbow trout: its cDNA cloning and properties of the enzyme expressed in a mammalian cell (1994), FEBS Lett., 350, 309-313.
[Perry 1991] Perry, J.E.; Ishii-Ohba, H.; Stalvey, J.R. Subcellular distribution of 3beta-hydroxysteroid dehydrogenase-isomerase in bovine and murine adrenocortical tissue: species differences in the localization of activity and immunoreactivity (1991), Steroids, 56, 329-336.
[Rogerson 1995] Rogerson, F.M.; LeHoux, J.G.; Mason, J.I. Expression and characterization of isoforms of 3beta-hydroxysteroid dehydrogenase/delta 5->4-isomerase in the hamster (1995), J. Steroid Biochem. Mol. Biol., 55, 481-487.
[Nash 1994] Nash, W.E.; Mercer, R.W.; Blanco, G.; Strickler, R.C.; Mason, J.I.; Thomas, J.L. Over-expression of human type I (placental) 3beta-hydroxy-5-ene-steroid dehydrogenase/isomerase in insect cells infected with recombinant baculovirus (1994), J. Steroid Biochem. Mol. Biol., 50, 235-240.
[Finsterbusch 1999] Finsterbusch, A.; Lindemann, P.; Grimm, R.; Eckerskorn, C.; Luckner, M. DELTA5-3beta-Hydroxysteroid dehydrogenase from Digitalis lanata Ehrh. - a multifunctional enzyme in steroid metabolism? (1999), Planta, 209, 478-486.
[Thomas 2002a] Thomas, J.L.; Mason, J.I.; Brandt, S.; Norris, W. Differences in substrate and inhibitor kinetics of human type 1 and type 2 3beta-hydroxysteroid dehydrogenase are explained by the type 1 mutant, H156Y (2002), Endocr. Res., 28, 471-475.
[Thomas 2002b] Thomas, J.L.; Mason, J.I.; Brandt, S.; Spencer, B.R., Jr.; Norris, W. Structure/function relationships responsible for the kinetic differences between human type 1 and type 2 3beta-hydroxysteroid dehydrogenase and for the catalysis of the type 1 activity (2002), J. Biol. Chem., 277, 42795-42801.
[Thomas 2004a] Thomas, J.L.; Duax, W.L.; Addlagatta, A.; Scaccia, L.A.; Frizzell, K.A.; Carloni, S.B. Serine 124 completes the Tyr, Lys and Ser triad responsible for the catalysis of human type 1 3beta-hydroxysteroid dehydrogenase (2004), J. Mol. Endocrinol., 33, 253-261.
[McVey 2003] McVey, M.J.; Cooke, G.M. Inhibition of rat testis microsomal 3b-hydroxysteroid dehydrogenase activity by tributyltin (2003), J. Steroid Biochem. Mol. Biol., 86, 99-105.
[Thomas 2004b] Thomas, J.L.; Duax, W.L.; Addlagatta, A.; Kacsoh, B.; Brandt, S.E.; Norris, W.B. Structure/function aspects of human 3beta-hydroxysteroid dehydrogenase (2004), Mol. Cell. Endocrinol., 215, 73-82.
[Thomas 2005] Thomas, J.L.; Boswell, E.L.; Scaccia, L.A.; Pletnev, V.; Umland, T.C. Identification of key amino acids responsible for the substantially higher affinities of human type 1 3beta-hydroxysteroid dehydrogenase/isomerase (3b-HSD1) for substrates, coenzymes, and inhibitors relative to human 3b-HSD2 (2005), J. Biol. Chem., 280, 21321-21328.
[Nakamura 2005] Nakamura, Y.; Suzuki, T.; Inoue, T.; Tazawa, C.; Moriya, T.; Saito, H.; Ishibashi, T.; Takahashi, S.; Yamada, S.; Sasano, H. 3beta-hydroxysteroid dehydrogenase in human aorta (2005), Endocr. J., 52, 111-115.
[Martin 2005] Martin, L.J.; Tremblay, J.J. The human 3beta-hydroxysteroid dehydrogenase/DELTA5-DELTA4 isomerase type 2 promoter is a novel target for the immediate early orphan nuclear receptor Nur77 in steroidogenic cells (2005), Endocrinology, 146, 861-869.
[Nicolau-Solano 2006] Nicolau-Solano, S.I.; McGivan, J.D.; Whittington, F.M.; Nieuwhof, G.J.; Wood, J.D.; Doran, O. Relationship between the expression of hepatic but not testicular 3beta-hydroxysteroid dehydrogenase with androstenone deposition in pig adipose tissue (2006), J. Anim. Sci., 84, 2809-2817.
[Kowalewski 2006] Kowalewski, M.P.; Mason, J.I.; Howie, A.F.; Morley, S.D.; Schuler, G.; Hoffmann, B. Characterization of the canine 3beta-hydroxysteroid dehydrogenase and its expression in the corpus luteum during diestrus (2006), J. Steroid Biochem. Mol. Biol., 101, 254-262.
[Lacey 2005] Lacey, M.; Bohday, J.; Fonseka, S.M.; Ullah, A.I.; Whitehead, S.A. Dose-response effects of phytoestrogens on the activity and expression of 3beta-hydroxysteroid dehydrogenase and aromatase in human granulosa-luteal cells (2005), J. Steroid Biochem. Mol. Biol., 96, 279-286.
[Durocher 2005] Durocher, F.; Sanchez, R.; Ricketts, M.L.; Labrie, Y.; Laudet, V.; Simard, J. Characterization of the guinea pig 3beta-hydroxysteroid dehydrogenase/DELTA5-DELTA4-isomerase expressed in the adrenal gland and gonads (2005), J. Steroid Biochem. Mol. Biol., 97, 289-298.
[Meffre 2007] Meffre, D.; Delespierre, B.; Gouezou, M.; Schumacher, M.; Stein, D.G.; Guennoun, R. 3beta-Hydroxysteroid dehydrogenase/5-ene-4-ene isomerase mRNA expression in rat brain: effect of pseudopregnancy and traumatic brain injury (2007), J. Steroid Biochem. Mol. Biol., 104, 293-300.
[Nicolau-Solano 2007] Nicolau-Solano, S.I.; Whittington, F.M.; Wood, J.D.; Doran, O. Relationship between carcass weight, adipose tissue androstenone level and expression of the hepatic 3beta -hydroxysteroid dehydrogenase in entire commercial pigs (2007), Animal, 1, 1053-1059.
[Matsunaga 2008] Matsunaga, T.; Endo, S.; Maeda, S.; Ishikura, S.; Tajima, K.; Tanaka, N.; Nakamura, K.T.; Imamura, Y.; Hara, A. Characterization of human DHRS4: An inducible short-chain dehydrogenase/reductase enzyme with 3beta-hydroxysteroid dehydrogenase activity (2008), Arch. Biochem. Biophys., 477, 339-347.
[Yang 2007] Yang, X.; Dubnau, E.; Smith, I.; Sampson, N.S. Rv1106c from Mycobacterium tuberculosis is a 3beta-hydroxysteroid dehydrogenase (2007), Biochemistry, 46, 9058-9067.
[Knapczyk 2007] Knapczyk, K.; Duda, M.; Czaplicki, D.; Slomczynska, M. The presence of 3beta-hydroxysteroid dehydrogenase in the ovarian follicles and corpora lutea of pregnant swine (2007), Exp. Clin. Endocrinol. Diabetes, 115, 411-416.
[Malouitre 2006] Malouitre, S.D.; Barker, S.; Puddefoot, J.R.; Jalili, J.; Glover, H.R.; Vinson, G.P. Regulation of hepatic steroid receptors and enzymes by the 3beta-hydroxysteroid dehydrogenase inhibitor trilostane (2006), J. Steroid Biochem. Mol. Biol., 101, 97-105.
[Herl 2007] Herl, V.; Frankenstein, J.; Meitinger, N.; Mueller-Uri, F.; Kreis, W. Delta5-3beta-hydroxysteroid dehydrogenase (3betaHSD) from Digitalis lanata. Heterologous expression and characterisation of the recombinant enzyme (2007), Planta Med., 73, 704-710.
[Szoltys 2007] Szoltys, M.; Slomczynska, M.; Galas, J.; Duda, M.; Sakiewicz, A. Expression of androgen receptor and 3beta-hydroxysteroid dehydrogenase in corpora lutea during pregnancy in the rat (2007), Reprod. Fertil. Dev., 19, 356-365.
[Thomas 2008] Thomas, J.L.; Mack, V.L.; Glow, J.A.; Moshkelani, D.; Terrell, J.R.; Bucholtz, K.M. Structure/function of the inhibition of human 3beta-hydroxysteroid dehydrogenase type 1 and type 2 by trilostane (2008), J. Steroid Biochem. Mol. Biol., 111, 66-73.
[Lysiak 2009] Lysiak, J.J.; Kirby, J.L.; Tremblay, J.J.; Woodson, R.I.; Reardon, M.A.; Palmer, L.A.; Turner, T.T. Hypoxia-inducible factor-1alpha is constitutively expressed in murine Leydig cells and regulates 3beta-hydroxysteroid dehydrogenase type 1 promoter activity (2009), J. Androl., 30, 146-156.
[Parthasarathy 2008] Parthasarathy, C.; Balasubramanian, K. Effects of corticosterone deficiency and its replacement on Leydig cell steroidogenesis (2008), J. Cell. Biochem., 104, 1671-1683.
[Hu 2009] Hu, G.X.; Zhou, H.Y.; Li, X.W.; Chen, B.B.; Xiao, Y.C.; Lian, Q.Q.; Liang, G.; Kim, H.H.; Zheng, Z.Q.; Hardy, D.O.; Ge, R.S. The (+)- and (-)-gossypols potently inhibit both 3beta-hydroxysteroid dehydrogenase and 17beta-hydroxysteroid dehydrogenase 3 in human and rat testes (2009), J. Steroid Biochem. Mol. Biol., 115, 14-19.
[Thomas 2009] Thomas, J.L.; Bucholtz, K.M.; Sun, J.; Mack, V.L.; Kacsoh, B. Structural basis for the selective inhibition of human 3beta-hydroxysteroid dehydrogenase 1 in human breast tumor MCF-7 cells (2009), Mol. Cell. Endocrinol., 301, 174-182.
[Fernandez Presas 2008] Fernandez Presas, A.M.; Valdez, R.A.; Willms, K.; Romano, M.C. The key steroidogenic enzyme 3beta-hydroxysteroid dehydrogenase in Taenia solium and Taenia crassiceps (WFU) (2008), Parasitol. Res., 103, 847-852.
[Ernst 2010] Ernst, M.; de Padua, R.M.; Herl, V.; Mueller-Uri, F.; Kreis, W. Expression of 3beta-HSD and P5betaR, genes respectively coding for Delta5-3beta-hydroxysteroid dehydrogenase and progesterone 5beta-reductase, in leaves and cell cultures of Digitalis lanata EHRH (2010), Planta Med., 76, 923-927.
[Rajapaksha 2011] Rajapaksha, M.; Thomas, J.L.; Streeter, M.; Prasad, M.; Whittal, R.M.; Bell, J.D.; Bose, H.S. Lipid-mediated unfolding of 3beta-hydroxysteroid dehydrogenase 2 is essential for steroidogenic activity (2011), Biochemistry, 50, 11015-11024.
[Pawlak 2011] Pawlak, K.J.; Prasad, M.; Thomas, J.L.; Whittal, R.M.; Bose, H.S. Inner mitochondrial translocase Tim50 interacts with 3beta-hydroxysteroid dehydrogenase type 2 to regulate adrenal and gonadal steroidogenesis (2011), J. Biol. Chem., 286, 39130-39140.
[Prasad 2012] Prasad, M.; Thomas, J.L.; Whittal, R.M.; Bose, H.S. Mitochondrial 3beta-hydroxysteroid dehydrogenase enzyme activity requires reversible pH-dependent conformational change at the intermembrane space (2012), J. Biol. Chem., 287, 9534-9546.
[Wojciechowicz 2013] Wojciechowicz, B.; Kotwica, G.; Kolakowska, J.; Franczak, A. The activity and localization of 3beta-hydroxysteroid dehydrogenase/DELTA(5)-DELTA(4) isomerase and release of androstenedione and progesterone by uterine tissues during early pregnancy and the estrous cycle in pigs (2013), J. Reprod. Dev., 59, 49-58.
[Nakamura 2011] Nakamura, Y.; Xing, Y.; Hui, X.G.; Kurotaki, Y.; Ono, K.; Cohen, T.; Sasano, H.; Rainey, W.E. Human adrenal cells that express both 3?-hydroxysteroid dehydrogenase type 2 (HSD3B2) and cytochrome b5 (CYB5A) contribute to adrenal androstenedione production (2011), J. Steroid Biochem. Mol. Biol., 123, 122-126.
[Rasmussen 2012] Rasmussen, M.; Brunius, C.; Ekstrand, B.; Zamaratskaia, G. Expression of hepatic 3beta-hydroxysteroid dehydrogenase and sulfotransferase 2A1 in entire and castrated male pigs (2012), Mol. Biol. Rep., 39, 7927-32.
[Ryzhavskii 2013] Ryzhavskii, B.Y.; Zadvornaya, O.V. 3beta-hydroxysteroid dehydrogenase in the brain ependymocytes (2013), Bull. Exp. Biol. Med., 155, 113-114.
[Yang 2016] Yang, G.; Dou, J.; Zhang, X.; Gu, W.; Lv, Z.; DU, J.; Ba, J.; Mu, Y.; Lu, J. Increased 3beta-hydroxysteroid dehydrogenase 2 and 17beta-hydroxylase activities in a virilized adolescent female with adrenal adenoma: A case report (2016), Exp. Ther. Med., 11, 530-534.
[Mishra 2017] Mishra, S.; Chaube, R. Distribution and localization of 3beta-hydroxysteroid dehydrogenase (3beta-HSD) in the brain and its regions of the catfish Heteropneustes fossilis (2017), Gen. Comp. Endocrinol., 241, 80-88.
[Smolinska 2016] Smolinska, N.; Dobrzyn, K.; Kiezun, M.; Szeszko, K.; Maleszka, A.; Kaminski, T. Effect of adiponectin on the steroidogenic acute regulatory protein, P450 side chain cleavage enzyme and 3beta-hydroxysteroid dehydrogenase gene expression, progesterone and androstenedione production by the porcine uterus during early pregnancy (2016), J. Physiol. Pharmacol., 67, 443-456.
[Thomas 2015] Thomas, J.L.; Bose, H.S. Regulation of human 3-beta-hydroxysteroid dehydrogenase type-2 (3betaHSD2) by molecular chaperones and the mitochondrial environment affects steroidogenesis (2015), J. Steroid Biochem. Mol. Biol., 151, 74-84.
[Ota 2014] Ota, T.; Doi, M.; Yamazaki, F.; Yarimizu, D.; Okada, K.; Murai, I.; Hayashi, H.; Kunisue, S.; Nakagawa, Y.; Okamura, H. Angiotensin II triggers expression of the adrenal gland zona glomerulosa-specific 3beta-hydroxysteroid dehydrogenase isoenzyme through de novo protein synthesis of the orphan nuclear receptors NGFIB and NURR1 (2014), Mol. Cell. Biol., 34, 3880-3894.
[Yamamura 2014] Yamamura, K.; Doi, M.; Hayashi, H.; Ota, T.; Murai, I.; Hotta, Y.; Komatsu, R.; Okamura, H. Immunolocalization of murine type VI 3beta-hydroxysteroid dehydrogenase in the adrenal gland, testis, skin, and placenta (2014), Mol. Cell. Endocrinol., 382, 131-138.
[Konosu-Fukaya 2015] Konosu-Fukaya, S.; Nakamura, Y.; Satoh, F.; Felizola, S.J.; Maekawa, T.; Ono, Y.; Morimoto, R.; Ise, K.; Takeda, K.; Katsu, K.; Fujishima, F.; Kasajima, A.; Watanabe, M.; Arai, Y.; Gomez-Sanchez, E.P.; Gomez-Sanchez, C.E.; Doi, M.; Okamura, H.; Sasano, H. 3beta-Hydroxysteroid dehydrogenase isoforms in human aldosterone-producing adenoma (2015), Mol. Cell. Endocrinol., 408, 205-212.
[Chen 2015] Chen, G.; Bai, Y.; Ren, L.; Zhu, D.; Li, Y.; Fang, M.; Al-Kateb, H.; Doran, O. Metabolism of androstenone, 17beta-estradiol and dihydrotestosterone in primary cultured pig hepatocytes and the role of 3beta-hydroxysteroid dehydrogenase in this process (2015), PLoS ONE, 10, e113194.
[Louw-du Toit 2016] Louw-du Toit, R.; Perkins, M.S.; Snoep, J.L.; Storbeck, K.H.; Africander, D. Fourth-generation progestins inhibit 3beta-hydroxysteroid dehydrogenase type 2 and modulate the biosynthesis of endogenous steroids (2016), PLoS ONE, 11, e0164170.
[Ando 2016] Ando, T.; Nishiyama, T.; Takizawa, I.; Ishizaki, F.; Miyashiro, Y.; Takeda, K.; Hara, N.; Tomita, Y. Dihydrotestosterone synthesis pathways from inactive androgen 5alpha-androstane-3beta,17beta-diol in prostate cancer cells: Inhibition of intratumoural 3beta-hydroxysteroid dehydrogenase activities by abiraterone (2016), Sci. Rep., 6, 32198.
[Zhang 2019] Zhang, S.; Mo, J.; Wang, Y.; Ni, C.; Li, X.; Zhu, Q.; Ge, R.S. Endocrine disruptors of inhibiting testicular 3beta-hydroxysteroid dehydrogenase (2019), Chem. Biol. Interact., 303, 90-97 .
[Xu 2018] Xu, D.; Wu, M.; Li, X.; Xia, M.; Liu, D.; Dai, Y.; Yu, Q.; Wu, B.; Wang, D. Cloning, prokaryotic expression and function of the Bufo bufo gargarizans 3beta-hydroxysteroid dehydrogenase (3betaHSD) gene (2018), Int. J. Biol. Macromol., 120, 673-682 .
[Kordus 2019] Kordus, R.J.; Hossain, A.; Corso, M.C.; Chakraborty, H.; Whitman-Elia, G.F.; LaVoie, H.A. Cumulus cell pappalysin-1, luteinizing hormone/choriogonadotropin receptor, amphiregulin and hydroxy-delta-5-steroid dehydrogenase, 3 beta- and steroid delta-isomerase 1 mRNA levels associate with oocyte developmental competence and embryo outcomes (2019), J. Assist. Reprod. Genet., 36, 1457-1469 .
[Pham 2017] Pham, J.H.; Will, C.M.; Mack, V.L.; Halbert, M.; Conner, E.A.; Bucholtz, K.M.; Thomas, J.L. Structure-function relationships for the selective inhibition of human 3beta-hydroxysteroid dehydrogenase type 1 by a novel androgen analog (2017), J. Steroid Biochem. Mol. Biol., 174, 257-264 .
[Lee 2019] Lee, H.J.; Nakayasu, M.; Akiyama, R.; Kobayashi, M.; Miyachi, H.; Sugimoto, Y.; Umemoto, N.; Saito, K.; Muranaka, T.; Mizutani, M. Identification of a 3beta-hydroxysteroid dehydrogenase/ 3-ketosteroid reductase involved in alpha-tomatine biosynthesis in tomato (2019), Plant Cell Physiol., 60, 1304-1315 .
[Zhu 2019] Zhu, Q.; Pan, P.; Chen, X.; Wang, Y.; Zhang, S.; Mo, J.; Li, X.; Ge, R.S. Human placental 3beta-hydroxysteroid dehydrogenase/steroid ?5,4-isomerase 1 Identity, regulation and environmental inhibitors (2019), Toxicology, 425, 152253 .